# Polypeptide N-acetylgalactosaminyltransferases
Organism: Homo sapiens
Source: HGNC, mainclass

Members (20):
1. GALNT1, GALNT10, GALNT11, GALNT12, GALNT13, GALNT14, GALNT15, GALNT16, GALNT17, GALNT18, GALNT2, GALNT3, GALNT4, GALNT5, GALNT6, GALNT7, GALNT8, GALNT9, GALNTL5, GALNTL6